Reaction: Caspase-9 + Caspase-3 <-> Caspase-9 + Caspase-3 cleaved (SABIO-RK)

Homo sapiens: caspase-9 (EC 3.4.22.62), CASP9 (P55211), CASP3 (P42574). Source: Mathematical modeling identifies inhibitors of apoptosis as mediators of positive feedback and bistability (PMID 16978046).
  - Caspase-9 + Caspase-3 => Caspase-3 cleaved + Caspase-3 cleaved + Caspase-9